Organism: Homo sapiens

Regulation collected from pathway and interaction resources:
- Signalling regulators without a cited paper, each activates [this gene product]: IFNA1, LBP, TXLNG [Wang]
- NFKB1 complex represses transcription of [this gene product] [CytReg, ExTRI, TRRUST; PMID 12820969, 17018379, 18287226, 19122653]
- NFKB1+NFKB2 complex represses transcription of [this gene product] [CytReg, ExTRI, TRRUST; PMID 12820969, 17018379, 18287226, 19122653]
- NFKB1+REL complex represses transcription of [this gene product] [CytReg, ExTRI, TRRUST; PMID 12820969, 17018379, 18287226, 19122653]
- NFKB1+RELA complex represses transcription of [this gene product] [CytReg, ExTRI, TRRUST; PMID 12820969, 17018379, 18287226, 19122653]
- NFKB1+RELB complex represses transcription of [this gene product] [CytReg, ExTRI, TRRUST; PMID 12820969, 17018379, 18287226, 19122653]
- NFKB2 complex represses transcription of [this gene product] [CytReg, ExTRI, TRRUST; PMID 12820969, 17018379, 18287226, 19122653]
- NFKB2+REL complex represses transcription of [this gene product] [CytReg, ExTRI, TRRUST; PMID 12820969, 17018379, 18287226, 19122653]
- NFKB2+RELA complex represses transcription of [this gene product] [CytReg, ExTRI, TRRUST; PMID 12820969, 17018379, 18287226, 19122653]
- NFKB2+RELB complex represses transcription of [this gene product] [CytReg, ExTRI, TRRUST; PMID 12820969, 17018379, 18287226, 19122653]
- REL complex represses transcription of [this gene product] [CytReg, ExTRI, TRRUST; PMID 12820969, 17018379, 18287226, 19122653]
- RELA complex represses transcription of [this gene product] [CytReg, ExTRI, TRRUST; PMID 12820969, 17018379, 18287226, 19122653]
- RELA+RELB complex represses transcription of [this gene product] [CytReg, ExTRI, TRRUST; PMID 12820969, 17018379, 18287226, 19122653]
- RELB complex represses transcription of [this gene product] [CytReg, ExTRI, TRRUST; PMID 12820969, 17018379, 18287226, 19122653]
- REL+RELA complex represses transcription of [this gene product] [CytReg, ExTRI, TRRUST; PMID 12820969, 17018379, 18287226, 19122653]
- REL+RELB complex represses transcription of [this gene product] [CytReg, ExTRI, TRRUST; PMID 12820969, 17018379, 18287226, 19122653]
- RELA (Transcription factor p65) inhibits (majority of sources) or activates [this gene product] [CytReg, TRRUST, DoRothEA confidence D; PMID 12820969, 17018379, 19122653]
- NFKB1 (Nuclear factor NF-kappa-B p105 subunit) induces transcription of [this gene product] [CytReg, KEGG, TRRUST, DoRothEA confidence A; PMID 12820969, 17018379]
- RELB (Transcription factor RelB) represses transcription of [this gene product] [CytReg; PMID 12820969, 19122653]
- CREB1 (Cyclic AMP-responsive element-binding protein 1) induces transcription of [this gene product] [ExTRI, NTNU.Curated; PMID 18287226]
- NFKB2 (Nuclear factor NF-kappa-B p100 subunit) represses transcription of [this gene product] [CytReg; PMID 12820969]
- SPI1 (Transcription factor PU.1) induces transcription of [this gene product] [GOA; PMID 30718772]
- hsa-miR-34a targets the mRNA of [this gene product] [miRTarBase; PMID 22975373]
- Binding partners, no direction known: CCL19 [HPRD, InnateDB; PMID 15714581]; VCAM1 [HPRD, InnateDB; PMID 12193695]

Intercellular roles and location: ecm, ligand, secreted

Target: CCL22
Identifier: O00626
Protein name: C-C motif chemokine 22